L-arginine biosynthesis in Chlamydia caviae (strain ATCC VR-813 / DSM 19441 / 03DC25 / GPIC) (Chlamydophila caviae)

Class: Amino-acid biosynthesis

Regulator: Arginine repressor, gene argR (CCA_00543), UniProt Q822Y3
  Location: Cytoplasm
  Function: Regulates arginine biosynthesis genes.
